Target: AKNA
Organism: Homo sapiens
Identifier: Q7Z591
Protein name: Microtubule organization protein AKNA

Regulation collected from pathway and interaction resources:
1. AR (Androgen receptor) regulates transcription of AKNA [HTRIdb; PMID 20610535]
2. FOXP3 (Forkhead box protein P3) regulates transcription of AKNA [HTRIdb; PMID 20554955]
3. hsa-miR-762 targets the mRNA of AKNA [miRTarBase; PMID 32462010]
4. Binding partners, no direction known: CD2BP2 [DOMINO, Lit-BM-17, SPIKE; PMID 16000308]; GIGYF2 [DOMINO, SPIKE; PMID 16120600]

Intercellular roles and location: intracellular